AKR1A1 (Homo sapiens): relations recorded in KEGG
The pairs below are inferred automatically from reactions and complexes. Any citations are for those, not for the pair itself.

AKR1A1 catalyses a step that follows the step catalysed by DERA; LDHD.
AKR1A1 catalyses a step that precedes the step catalysed by DERA; LDHD.